TRAF1 (Homo sapiens): relations recorded in Comparative Toxicogenomics Database
This database curates links between chemicals and genes. Its gene-to-gene pairs are inferred by rule, often only because both genes are linked to the same chemical, so the cited papers may not show a direct effect.

TRAF1 has its expression controlled by FGF2; NAT10 [PMID 35877022]; TGFB1 [PMID 30165855]; TNF; VEGFA.
TRAF1 has its state changed by CA1 [PMID 21035309, 23720494]; EGF [PMID 1502195, 21035309]; HSPA1B [PMID 16513158, 21035309]; IFNA1 [PMID 16005709, 21035309]; IFNA13 [PMID 16005709, 21035309]; IFNG [PMID 19306086, 21035309]; IL1A [PMID 1502195, 9278552, 21035309]; IL1B [PMID 1502195, 21035309]; IL6 [PMID 16513158, 20471814, 21035309, 21333594]; LEP [PMID 10965932, 21035309]; MCOLN1 [PMID 20864526, 21035309]; MIR182 [PMID 21035309, 22045813]; MIR183 [PMID 21035309, 22045813]; MIR96 [PMID 21035309, 22045813]; NBDY [PMID 21035309, 23720494]; NGB [PMID 19154338, 21035309]; PPCDC [PMID 21035309, 23720494]; PSEN1 [PMID 21035309, 21239495]; SLC11A2 [PMID 19306086, 21035309]; SLC30A1 [PMID 18615482, 21035309]; SLC30A2 [PMID 17065149, 17126599, 17349999, 19494234, 19496757, 21035309]; SLC30A3 [PMID 17349999, 21035309]; SLC30A5 [PMID 17234632, 21035309]; SLC30A8 [PMID 16984975, 21035309]; SLC39A1 [PMID 11301334, 12888280, 14525987, 15322118, 17126599, 21035309 and 1 more].
TRAF1 has its state changed by SLC39A4 [PMID 12801924, 14709598, 15322118, 17126599, 17202136, 21035309]; SLC39A6 [PMID 12839489, 17126599, 18272141, 21035309]; SLC39A8 [PMID 18390834, 21035309]; TNF [PMID 7532385, 16513158, 19306086, 21035309]; TRPM7 [PMID 21035309, 30770447]; TRPV5 [PMID 21035309, 23968883]; TRPV6 [PMID 21035309, 21146870].
TRAF1 is affected by (-)-demecolcine [PMID 23649840]; 1'-acetoxychavicol acetate [PMID 15905586]; 17beta-estradiol [PMID 14699072, 30165855]; 2,3,7,8-tetrachlorodibenzodioxine [PMID 14761676]; 3,3',5-triiodo-L-thyronine [PMID 14761676]; 4-hydroxyphenyl retinamide [PMID 16230421]; Arsenic Trioxide [PMID 19730151, 20458559]; CGP 52608 [PMID 28238834]; Copper [PMID 30911355]; N(alpha)-methyl-L-tryptophan [PMID 31054353]; Polystyrenes [PMID 25102311]; Resveratrol [PMID 15280659]; Rhein [PMID 31436023]; S-(1,2-dichlorovinyl)-L-cysteine [PMID 33725128, 35811015]; Vincristine [PMID 23649840]; Zinc deficiency [PMID 21035309]; aflatoxin B1 [PMID 27153756]; all-trans-retinoic acid [PMID 33167477]; aristolochic acid A [PMID 33212167]; bathocuproine disulfonic acid [PMID 15477007]; benzo[a]pyrene [PMID 20064835, 27901495]; benzoates [PMID 29472718]; berberine [PMID 20656010]; bis(2-ethylhexyl) phthalate [PMID 31163220]; calcitriol [PMID 26485663].
TRAF1 is affected by carmustine [PMID 15980968]; chelator [PMID 30911355]; cisplatin [PMID 27392435, 27594783]; crocidolite asbestos [PMID 24160326, 25757056]; curcumin [PMID 16023083, 16219905, 19372569]; cyclosporin A [PMID 20106945, 23958496]; deoxynivalenol [PMID 22846391]; dioscin [PMID 22334414]; doxorubicin [PMID 29803840]; folic acid [PMID 16361273, 22975265, 24657277]; formaldehyde [PMID 23649840]; gemcitabine [PMID 17039268]; guggulsterone [PMID 15322087]; indole-3-methanol [PMID 15811958]; ionomycin [PMID 15477007]; irinotecan [PMID 15956246]; lipopolysaccharide [PMID 22185406, 25890327, 35811015]; lonafarnib [PMID 15090542]; methotrexate [PMID 24657277]; methyl methanesulfonate [PMID 23649840]; nickel sulfate [PMID 16780908]; ozone [PMID 35430440]; paclitaxel [PMID 18058816]; paraquat [PMID 34097952]; parthenolide [PMID 16921510].
TRAF1 is affected by phorbol 13-acetate 12-myristate [PMID 15477007, 21035309]; polychlorobiphenyl [PMID 14761676]; pyrrolidine dithiocarbamate [PMID 15477007]; silicon dioxide [PMID 19073995, 22300531, 23806026, 25351596, 25895662]; sodium arsenite [PMID 12676792, 34032870]; sunitinib [PMID 31533062]; theophylline [PMID 16083514]; urethane [PMID 28818685]; vorinostat [PMID 16377638]; zerumbone [PMID 16007145].
TRAF1 is in a complex with RORA; TNFAIP3.